Molsidomine (JAN/USAN/INN)
KEGG drug D01320

Properties:
- Formula: C9H14N4O4
- Exact mass: 242.1015
- Mol weight: 242.23

Efficacy:
- Vasodilator (coronary)

Classification:
- Anatomical Therapeutic Chemical (ATC) classification > C CARDIOVASCULAR SYSTEM > C01 CARDIAC THERAPY > C01D VASODILATORS USED IN CARDIAC DISEASES > C01DX Other vasodilators used in cardiac diseases > C01DX12 Molsidomine

Comment:
- Active form of prodrug: Linsidomine
- ATC code: C01DX12

Cross-references:
- CAS: 25717-80-0
- PubChem: 7848383
- LigandBox: D01320
- NIKKAJI: J152.075J
